Col4a3
Organism: Mus musculus
Protein name: Collagen alpha-3(IV) chain

Receptors in cell-cell communication lists:
Cd47 (Leukocyte surface antigen CD47): listed by Baccin 2020, Cain 2020, ConnectomeDB2025, LIANA mouse consensus, Skelly 2018; inferred from the human pair; secreted ligand; curators' verdict: not expressed; PMID 10493512
Cd93 (Complement component C1q receptor): listed by Baccin 2020, Cain 2020, LIANA mouse consensus, OmniPath ligrecextra, Skelly 2018; secreted ligand; curators' verdict: not expressed; PMID 1377218
Itga2 (Integrin alpha-2): listed by Cain 2020, CellTalkDB, ConnectomeDB2025, OmniPath ligrecextra, Skelly 2018; inferred from the human pair; PMID 24480069, 10381815, 12123670, 32196115
Itgb1 (Integrin beta-1): listed by Cain 2020, CellTalkDB, ConnectomeDB2025, OmniPath ligrecextra, Skelly 2018; inferred from the human pair; PMID 9669995, 10381815, 12682293, 32196115
Itgav (Integrin alpha-V): listed by Cain 2020, ConnectomeDB2025, OmniPath ligrecextra, Skelly 2018; inferred from the human pair; PMID 12842087, 14610079
Itga1 (Integrin alpha-1): listed by Cain 2020, OmniPath ligrecextra, Skelly 2018; PMID 32196115
Itgb3 (Integrin beta-3): listed by ConnectomeDB2025, LIANA mouse consensus, OmniPath ligrecextra; inferred from the human pair; PMID 10493512, 14610079, 12842087
Sdc1 (Syndecan-1): listed by CellChatDB v2, LIANA mouse consensus, OmniPath ligrecextra; COLLAGEN signalling; ecm-receptor; KEGG: mmu04512
Adgrg6 (Adhesion G protein-coupled receptor G6): listed by CellChatDB v2, ConnectomeDB2025; ADGRG signalling; cell-cell contact; inferred from the human pair; PMID 31462748, 25118328
Cd44 (CD44 antigen): listed by CellChatDB v2, LIANA mouse consensus; COLLAGEN signalling; ecm-receptor; KEGG: mmu04512
Gp6 (Platelet glycoprotein VI): listed by CellChatDB v2, LIANA mouse consensus; COLLAGEN signalling; ecm-receptor; KEGG: mmu04512
Itga1+Itgb1: listed by CellChatDB v2, LIANA mouse consensus; COLLAGEN signalling; ecm-receptor; KEGG: mmu04512
Itga10+Itgb1: listed by CellChatDB v2, LIANA mouse consensus; COLLAGEN signalling; ecm-receptor; KEGG: mmu04512
Itga11+Itgb1: listed by CellChatDB v2, LIANA mouse consensus; COLLAGEN signalling; ecm-receptor; KEGG: mmu04512
Itga2+Itgb1: listed by CellChatDB v2, LIANA mouse consensus; COLLAGEN signalling; ecm-receptor; KEGG: mmu04512
Itga3+Itgb1: listed by CellChatDB v2, LIANA mouse consensus; COLLAGEN signalling; ecm-receptor; KEGG: mmu04512
Itga9+Itgb1: listed by CellChatDB v2, LIANA mouse consensus; COLLAGEN signalling; ecm-receptor; KEGG: mmu04512
Itgav+Itgb8: listed by CellChatDB v2, LIANA mouse consensus; COLLAGEN signalling; ecm-receptor; KEGG: mmu04512
Sdc4 (Syndecan-4): listed by CellChatDB v2, OmniPath ligrecextra; COLLAGEN signalling; ecm-receptor; KEGG: mmu04512
A0A2R8W6P0: listed by OmniPath ligrecextra; PMID 10493512
A0A571BEJ4: listed by OmniPath ligrecextra; PMID 31462748, 25118328, 28968187
A2APM2: listed by OmniPath ligrecextra
Ddr1 (Epithelial discoidin domain-containing receptor 1): listed by ConnectomeDB2025; inferred from the human pair; PMID 9659900
Ddr2 (Discoidin domain-containing receptor 2): listed by ConnectomeDB2025; inferred from the human pair; PMID 9659900
Itga3 (Integrin alpha-3): listed by OmniPath ligrecextra; PMID 32196115
Itga5 (Integrin alpha-5): listed by ConnectomeDB2025; inferred from the human pair; PMID 12682293
Itgb5 (Integrin beta-5): listed by ConnectomeDB2025; inferred from the human pair; PMID 14610079